Alox5
Organism: Mus musculus
Protein name: Polyunsaturated fatty acid 5-lipoxygenase

Ligands in cell-cell communication lists:
Alox5ap (Arachidonate 5-lipoxygenase-activating protein): listed by Cain 2020, CellTalkDB, Ding 2016, NicheNet v1, OmniPath ligrecextra; stimulation; PMID 29936999, 9445303, 26396238, 26327594, 19233132
Ptgs2 (Prostaglandin G/H synthase 2): listed by Cain 2020, LIANA mouse consensus, OmniPath ligrecextra; PMID 32196115
App (Amyloid-beta precursor protein): listed by NicheNet v1; predicted